Organism: Homo sapiens

Complexes listed under this subunit:
DPP6 x4, [this subunit] x4 [PDB; PDB:7e87, PDB:7e8b, PDB:7ukg]
DPP6 x4, KCNIP1 x4, [this subunit] x4 [PDB; PDB:7e8h, PDB:7e8e]
KCNIP1 x4, [this subunit] x4 [PDB; PDB:7e84, PDB:7e83, PDB:7f3f]
Kv4.2-DPP10 channel complex: DPP10, [this subunit] [CORUM, Compleat; PMID 15454437]
[this subunit] x4 [PDB; PDB:7e7z, PDB:7uk5, PDB:7ukd, PDB:7ukf, PDB:7uke, PDB:7f0j, PDB:7ukc]
Kv4.2-KChIP2 channel complex: KCNIP2 x4, [this subunit] x4 [ComplexPortal, PDB; PMID 14755292, 11747815; PDB:7ukh]

Subunit: KCND2